4alpha-carboxy-ergosta-8,25(27)-dienol (cpd45861) in ModelSEED biochemistry

formula C29H45O3, charge -1, mass 441.673; SMILES C=C(C)[C@@H](C)CC[C@@H](C)[C@H]1CC[C@H]2C3=C(CC[C@]12C)[C@@]1(C)CC[C@H](O)[C@@H](C(=O)[O-])[C@@H]1CC3; InChIKey GMNDCAIERWSPRH-UFZWJVBJSA-M

MetaCyc CPD-22099

Formed in:
- 3 O2 + 5 H+ + 6 FERROCYTOCHROME-B5 + 4alpha-methyl ergosta-8,25(27)-dienol <=> 4 H2O + 6 FERRICYTOCHROME-B5 + 4alpha-carboxy-ergosta-8,25(27)-dienol (rxn59735)
Consumed in:
- H+ + 4alpha-carboxy-ergosta-8,25(27)-dienol => CO2 + ergosta-8,25(27)-dienol (rxn58503)